NatA- NAA10-NAA16 variant
Type: complex
Organism: Homo sapiens
Identifier: SIGNOR-C724
Members: NAA16, NAA10

Curated causal relations that act on it:
NAA10 (N-alpha-acetyltransferase 10) is a component of NatA- NAA10-NAA16 variant (complex).
  Evidence (16638120|30054468|19480662; Homo sapiens): Immunoprecipitation coupled to mass spectrometry identified both endogenous hNaa15p and hNaa16p as distinct interaction partners of hNaa10p in HEK293 cells, thus demonstrating the presence of both hNaa15p-hNaa10p and hNaa16p-hNaa10p complexes. The hNaa16p-hNaa10p complex acetylates NatA type N-termini in vitro. hNaa16p is ribosome associated, supporting its potential role in cotranslational Nalpha-terminal acetylation.

NAA16 (N-alpha-acetyltransferase 16, NatA auxiliary subunit) is a component of NatA- NAA10-NAA16 variant (complex).
  Evidence (16638120|30054468|19480662; Homo sapiens): Immunoprecipitation coupled to mass spectrometry identified both endogenous hNaa15p and hNaa16p as distinct interaction partners of hNaa10p in HEK293 cells, thus demonstrating the presence of both hNaa15p-hNaa10p and hNaa16p-hNaa10p complexes. The hNaa16p-hNaa10p complex acetylates NatA type N-termini in vitro. hNaa16p is ribosome associated, supporting its potential role in cotranslational Nalpha-terminal acetylation.